Candidate Homo sapiens genes, from OCR of the figure and alias matching: PLRG1, CBL, NACA, ESR1, ARNT, STAT3, VTI1B, TUB, RBM3, IKBKE, PSMA2, MDM2, COPS3, HSF1, MAG, OPA1, BECN1, SNX1, SNX2, SHBG, TEP1, ACVR2B, VIM, WWP1, RS1, ACVRL1, SMAD2, NES, PCBD1, SART3

Caption: Interactions of Acvr1b with other proteins in primary infection. Acvr1b was identified to be a hub protein during both primary and secondary infection. The R-SMAD Smad2 was found to be a key protein in primary infection. The identification of R-SMAD in both primary and secondary infection suggests that the activation of TGF-β signaling requires the SMAD pathway.
Paper: The role of TGF-β signaling and apoptosis in innate and adaptive immunity in zebrafish: a systems biology approach. Che Lin, et al. BMC Syst Biol. 2014;8:116. PMC4224695, F3
Pathway figure: Interactions of Acvr1b with other proteins in primary infection
